# homeobox protein HoxA/B/C6
KEGG ortholog K09306
Symbol: HOX_6

[Functional classification]
* KEGG Orthology (KO) > Brite Hierarchies > Protein families: genetic information processing > Transcription factors
* Transcription factors > Eukaryotic type > Helix-turn-helix > Homeo domain ANTP: HOXL

[Genes in model organisms]
* Homo sapiens (human): HOXA6, HOXB6, HOXC6
* Mus musculus (house mouse): Hoxa6, Hoxb6, Hoxc6
* Rattus norvegicus (rat): Hoxc6, Hoxb6, Hoxa6
* Danio rerio (zebrafish): hoxb6a, hoxc6a, hoxc6b, hoxb6b

[References]
* Colberg-Poley AM et al. Clustered homeo boxes are differentially expressed during murine development. Cell 43:39-45 (1985) PMID:2416462
* Shen WF et al. Alternative splicing of the HOX 2.2 homeobox gene in human hematopoietic cells and murine embryonic and adult tissues. Nucleic Acids Res 19:539-45 (1991) PMID:1672751
* Shimeld SM et al. Spatial localisation of transcripts of the Hox-C6 gene. J Anat 183 ( Pt 3):515-23 (1993) PMID:7905473
